Pathway figure: Mechanistic landscape of nucleic acid-based therapies in oncology
Paper: Targeting “undruggable” cancer proteins: pharmacological challenges and emerging strategies. Juan Luiz Coelho-Silva, et al. Transl Cancer Res. 2026 Apr 24;15(4). PMC13191032, F3
Automatic matches of the figure's words to Homo sapiens gene names (unchecked): AGO2, PAM, PDCD1, MUC1, CD19, CD70

Caption: Mechanistic landscape of nucleic acid-based therapies in oncology. Progress in molecular biology has enabled the transition from traditional protein targeting to genetic material manipulation, addressing “undruggable” oncogenic drivers. (A) ASOs: single-stranded synthetic oligonucleotides that modulate gene expression via two primary mechanisms: recruitment of RNase H to cleave DNA-RNA hybrids (gapmers) or steric blocking of the splicing machinery to alter mRNA transcripts (splicing modulators). Unlike other platforms, ASOs can uniquely upregulate gene expression under specific conditions. (B) siRNA: Double-stranded RNAs are processed by Dicer and incorporated into the RISC. The guide strand directs AGO2 to execute site-specific mRNA cleavage. The catalytic nature of RISC enables sustained post-transcriptional silencing. (C) The CRISPR/Cas9 system facilitates targeted genome editing through the assembly of the Cas9 nuclease scaffold with a sgRNA. Upon identifying a specific protospacer-adjacent motif (PAM) downstream of the target DNA, the Cas9 complex induces an “open-complex” conformation. The HNH and RuvC endonuclease domains execute a targeted DSB approximately 3 base pairs (bp) upstream of the PAM. This genomic lesion triggers the cell’s endogenous repair machinery, bifurcating into two primary pathways: NHEJ, resulting in gene disruption (knockout), or HDR, which facilitates the engineering of CAR-T cells targeting hematologic and solid tumor antigens (e.g., BCMA, CD19, CD16, CD70, MUC1, CLL-1) and the knockout of the PDCD1 gene (PD-1 protein) to enhance antitumor activity. Unlike traditional siRNA or ASO approaches, CRISPR-engineered cell therapies represent a clinically viable and potent treatment modality for refractory malignancies. (D) Delivery challenges are addressed using advanced platforms, including lipid nanoparticles (LNPs) and viral vectors (AAV/lentivirus). Original figure created by the authors using the Gemini tool (https://gemini.google.com/). AAV, adeno-associated virus; AGO2, argonaute 2; ASO, antisense oligonucleotide; BCMA, B-cell maturation antigen; CAR-T, chimeric antigen receptor T-cell; Cas9, CRISPR-associated protein 9; CD, cluster of differentiation; CLL-1, C-type lectin-like molecule-1; CRISPR, clustered regularly interspaced short palindromic repeats; DSB, double-strand break; HDR, homology-directed repair; HNH, histidine-asparagine-histidine (nuclease domain); LNP, lipid nanoparticle; mRNA, messenger RNA; MUC1, mucin 1; NHEJ, non-homologous end joining; PAM, protospacer-adjacent motif; PDCD1, programmed cell death protein 1; RISC, RNA-induced silencing complex; RNase H, ribonuclease H; RuvC, resolvase-like nuclease domain; sgRNA, single guide RNA; siRNA, small interfering RNA
